Curated chemical-gene interactions, Comparative Toxicogenomics Database (part 3 of 21)
Organism: Rattus norvegicus

- [the compound results in increased abundance of Cadmium] which results in increased expression of ALDOB mRNA (PMID 39012411)
- [the compound results in increased abundance of Cadmium] which results in decreased expression of ALKBH7 mRNA (PMID 39012411)
- acetovanillone inhibits the reaction [the compound results in increased secretion of ALPL protein] (PMID 37002251)
- the compound results in decreased expression of and results in decreased activity of ALPL protein (PMID 30917596)
- Carvedilol inhibits the reaction [the compound results in increased secretion of ALPL protein] (PMID 37002251)
- Melatonin inhibits the reaction [the compound results in decreased activity of ALPL protein] (PMID 31809235)
- Melatonin inhibits the reaction [the compound results in decreased expression of ALPL mRNA] (PMID 31809235)
- WNT3A protein inhibits the reaction [the compound results in decreased expression of and results in decreased activity of ALPL protein] (PMID 30917596)
- [the compound results in increased abundance of Cadmium] which results in decreased expression of AMD1 mRNA (PMID 39012411)
- [the compound results in increased abundance of Cadmium] which results in increased expression of AMDHD1 mRNA (PMID 39012411)
- [the compound results in increased abundance of Cadmium] which results in decreased expression of AMH protein (PMID 33280922)
- [the compound results in increased abundance of Cadmium] which results in increased expression of AMPD1 mRNA (PMID 39012411)
- [the compound results in increased abundance of Cadmium] which results in decreased expression of AMZ1 mRNA (PMID 39012411)
- Telmisartan inhibits the reaction [the compound results in increased expression of ANG2 protein] (PMID 23750309)
- [the compound results in increased abundance of Cadmium] which results in increased expression of ANGPT2 mRNA (PMID 39012411)
- [the compound results in increased abundance of Cadmium] which results in increased expression of ANKEF1 mRNA (PMID 39012411)
- [the compound results in increased abundance of Cadmium] which results in decreased expression of ANKRD1 mRNA (PMID 39012411)
- [the compound results in increased abundance of Cadmium] which results in increased expression of ANKRD27 mRNA (PMID 39012411)
- [the compound results in increased abundance of Cadmium] which results in increased expression of ANKRD34B mRNA (PMID 39012411)
- [the compound results in increased abundance of Cadmium] which results in decreased expression of ANKS6 mRNA (PMID 39012411)
- [the compound results in increased abundance of Cadmium] which results in decreased expression of ANXA1 mRNA (PMID 39012411)
- [the compound results in increased abundance of Cadmium] which results in increased expression of AOC3 mRNA (PMID 39012411)
- [the compound results in increased abundance of Cadmium] which results in decreased expression of AP1S2 mRNA (PMID 39012411)
- [the compound results in increased abundance of Cadmium] which results in decreased expression of AP2B1 mRNA (PMID 39012411)
- [the compound results in increased abundance of Cadmium] which results in decreased expression of AP3B1 mRNA (PMID 39012411)
- [the compound results in increased abundance of Cadmium] which results in decreased expression of APC mRNA (PMID 39012411)
- [the compound results in increased abundance of Cadmium] which results in decreased expression of APCDD1 mRNA (PMID 39012411)
- [the compound results in increased abundance of Cadmium] which results in increased expression of APLNR mRNA (PMID 39012411)
- Acetylcysteine inhibits the reaction [[[the compound results in increased abundance of Cadmium] which co-treated with hydroquinone] results in decreased expression of APOE mRNA] (PMID 33188856)
- Acetylcysteine inhibits the reaction [[the compound results in increased abundance of Cadmium] which results in decreased expression of APOE mRNA] (PMID 33188856)
- [[the compound results in increased abundance of Cadmium] which co-treated with hydroquinone] results in decreased expression of APOE mRNA (PMID 33188856)
- [the compound results in increased abundance of Cadmium] which results in decreased expression of APOE mRNA (PMID 33188856)
- Decitabine inhibits the reaction [the compound results in decreased expression of APOE mRNA] (PMID 30185694)
- GW 3965 promotes the reaction [Decitabine inhibits the reaction [the compound results in decreased expression of APOE mRNA]] (PMID 30185694)
- [the compound results in increased abundance of Cadmium] which results in increased expression of APP protein modified form (PMID 36868496)
- Triiodothyronine inhibits the reaction [[the compound results in increased abundance of Cadmium] which results in increased expression of APP protein modified form] (PMID 36868496)
- [the compound results in increased abundance of Cadmium] which results in increased expression of AQP11 mRNA (PMID 39012411)
- [the compound results in increased abundance of Cadmium] which results in increased expression of AQP8 mRNA (PMID 39012411)
- [the compound results in increased abundance of Cadmium] which results in decreased expression of AR mRNA (PMID 26935153, 29527696)
- Grape Seed Extract inhibits the reaction [[the compound results in increased abundance of Cadmium] which results in decreased expression of AR mRNA] (PMID 26935153)
- royal jelly inhibits the reaction [[the compound results in increased abundance of Cadmium] which results in decreased expression of AR mRNA] (PMID 29527696)
- [the compound results in increased abundance of Cadmium] which results in increased expression of AREG mRNA (PMID 39012411)
- [the compound results in increased abundance of Cadmium] which results in decreased expression of ARHGAP35 mRNA (PMID 39012411)
- [the compound results in increased abundance of Cadmium] which results in increased expression of ARHGAP45 mRNA (PMID 39012411)
- [the compound results in increased abundance of Cadmium] which results in increased expression of ARHGAP9 mRNA (PMID 39012411)
- [the compound results in increased abundance of Cadmium] which results in increased expression of ARHGDIG mRNA (PMID 39012411)
- [the compound results in increased abundance of Cadmium] which results in increased expression of ARL5B mRNA (PMID 39012411)
- [the compound results in increased abundance of Cadmium] which results in increased expression of ARMC7 mRNA (PMID 39012411)
- [the compound results in increased abundance of Cadmium] which results in decreased expression of ARMCX1 mRNA (PMID 39012411)
- [the compound results in increased abundance of Cadmium] which results in increased expression of ARRDC3 mRNA (PMID 39012411)
- [the compound results in increased abundance of Cadmium] which results in increased expression of ARSI mRNA (PMID 39012411)
- [the compound results in increased abundance of Cadmium] which results in decreased expression of ASAH1 mRNA (PMID 39012411)
- [the compound results in increased abundance of Cadmium] which results in increased expression of ASB16 mRNA (PMID 39012411)
- [the compound results in increased abundance of Cadmium] which results in decreased expression of ASCC3 mRNA (PMID 39012411)
- [the compound results in increased abundance of Cadmium] which results in decreased expression of ASH1L mRNA (PMID 39012411)
- [the compound results in increased abundance of Cadmium] which results in increased expression of ASMT mRNA (PMID 39012411)
- 4-phenylbutyric acid inhibits the reaction [[the compound results in increased abundance of Cadmium] which results in increased expression of ATF4 mRNA] (PMID 38001299)
- 4-phenylbutyric acid inhibits the reaction [[the compound results in increased abundance of Cadmium] which results in increased expression of ATF4 protein] (PMID 38001299)
- [the compound results in increased abundance of Cadmium] which results in increased expression of ATF4 mRNA (PMID 30696534, 38001299)
- [the compound results in increased abundance of Cadmium] which results in increased expression of ATF4 protein (PMID 38001299)
- isoquercitrin inhibits the reaction [[the compound results in increased abundance of Cadmium] which results in increased expression of ATF4 mRNA] (PMID 38001299)
- isoquercitrin inhibits the reaction [[the compound results in increased abundance of Cadmium] which results in increased expression of ATF4 protein] (PMID 38001299)
- Quercetin inhibits the reaction [the compound results in increased expression of ATF4 mRNA] (PMID 38071864)
- 2-(4-morpholinyl)-8-phenyl-4H-1-benzopyran-4-one inhibits the reaction [Resveratrol inhibits the reaction [the compound results in increased expression of ATF6 protein]] (PMID 31433112)
- 4-phenylbutyric acid inhibits the reaction [[the compound results in increased abundance of Cadmium] which results in increased expression of ATF6 mRNA] (PMID 38001299)
- 4-phenylbutyric acid inhibits the reaction [[the compound results in increased abundance of Cadmium] which results in increased expression of ATF6 protein] (PMID 38001299)
- 6-chloro-2,3,4,9-tetrahydro-1H-carbazole-1-carboxamide inhibits the reaction [Resveratrol inhibits the reaction [the compound results in increased expression of ATF6 protein]] (PMID 31433112)
- [the compound results in increased abundance of Cadmium] which results in increased expression of ATF6 mRNA (PMID 38001299)
- [the compound results in increased abundance of Cadmium] which results in increased expression of ATF6 protein (PMID 38001299)
- dorsomorphin inhibits the reaction [Resveratrol inhibits the reaction [the compound results in increased expression of ATF6 protein]] (PMID 31433112)
- isoquercitrin inhibits the reaction [[the compound results in increased abundance of Cadmium] which results in increased expression of ATF6 mRNA] (PMID 38001299)
- isoquercitrin inhibits the reaction [[the compound results in increased abundance of Cadmium] which results in increased expression of ATF6 protein] (PMID 38001299)
- Resveratrol inhibits the reaction [the compound results in increased expression of ATF6 mRNA] (PMID 31433112)
- Resveratrol inhibits the reaction [the compound results in increased expression of ATF6 protein] (PMID 31433112)
- Rutin inhibits the reaction [the compound results in increased expression of ATF6 mRNA] (PMID 30973085)
- Rutin inhibits the reaction [the compound results in increased expression of ATF6 protein] (PMID 30973085)
- [the compound results in increased abundance of Cadmium] which results in decreased expression of ATG13 mRNA (PMID 39012411)
- ATG16L1 protein affects the susceptibility to the compound (PMID 29218509)
- [ATG16L1 protein affects the susceptibility to the compound] which results in increased cleavage of CASP3 protein (PMID 29218509)
- [the compound results in increased abundance of Cadmium] which results in increased expression of ATL1 mRNA (PMID 39012411)
- [the compound results in increased localization of ATM protein] which results in increased phosphorylation of H2AX protein (PMID 37451666)
- [the compound results in increased abundance of Cadmium] which results in increased expression of ATP11A mRNA (PMID 39012411)
- Acetylcysteine inhibits the reaction [the compound results in decreased expression of ATP1A1 protein] (PMID 10506578)
- Ammonium Chloride inhibits the reaction [the compound results in decreased expression of ATP1A1 protein] (PMID 10506578)
- benzyloxycarbonylleucyl-leucyl-leucine aldehyde inhibits the reaction [the compound results in decreased expression of ATP1A1 protein] (PMID 10506578)
- Chloroquine inhibits the reaction [the compound results in decreased expression of ATP1A1 protein] (PMID 10506578)
- lactacystin inhibits the reaction [the compound results in decreased expression of ATP1A1 protein] (PMID 10506578)
- [the compound results in increased abundance of Cadmium] which results in increased expression of ATP1B2 mRNA (PMID 39012411)
- Acetylcysteine inhibits the reaction [the compound results in decreased expression of ATP5F1A mRNA] (PMID 36493885)
- [the compound results in increased abundance of Cadmium] which results in increased expression of ATP6V0D2 mRNA (PMID 39012411)
- [the compound results in increased abundance of Cadmium] which results in increased expression of ATP6V1C2 mRNA (PMID 39012411)
- [the compound results in increased abundance of Cadmium] which results in decreased expression of ATXN7L3B mRNA (PMID 39012411)
- [the compound results in increased abundance of Cadmium] which results in decreased expression of B4GALNT1 mRNA (PMID 39012411)
- [the compound results in increased abundance of Cadmium] which results in decreased expression of B4GALT5 mRNA (PMID 39012411)
- [the compound results in increased abundance of Cadmium] which results in increased expression of B4GALT6 mRNA (PMID 39012411)
- [the compound results in increased abundance of Cadmium] which results in increased expression of BAALC mRNA (PMID 39012411)
- [the compound results in increased abundance of Cadmium] which results in increased expression of BACE1 protein (PMID 36868496)
- Triiodothyronine inhibits the reaction [[the compound results in increased abundance of Cadmium] which results in increased expression of BACE1 protein] (PMID 36868496)
- Plant Extracts inhibits the reaction [the compound results in increased expression of BAD protein] (PMID 23717155)
- [the compound results in increased abundance of Cadmium] which results in increased expression of BAG3 mRNA (PMID 39012411)
- 2-(4-morpholinyl)-8-phenyl-4H-1-benzopyran-4-one inhibits the reaction [Resveratrol inhibits the reaction [the compound results in increased expression of BAX protein]] (PMID 31433112)
- 4-phenylbutyric acid inhibits the reaction [[the compound affects the abundance of Cadmium] which results in increased expression of BAX protein] (PMID 38001299)
- 4-phenylbutyric acid inhibits the reaction [[the compound results in increased abundance of Cadmium] which results in increased expression of BAX mRNA] (PMID 38001299)
- 6-chloro-2,3,4,9-tetrahydro-1H-carbazole-1-carboxamide inhibits the reaction [Resveratrol inhibits the reaction [the compound results in increased expression of BAX protein]] (PMID 31433112)
- Acetylcysteine inhibits the reaction [[the compound results in increased abundance of Cadmium] which results in increased expression of BAX protein] (PMID 33031904)
- agomelatine inhibits the reaction [[the compound results in increased abundance of Cadmium] which results in increased expression of BAX protein] (PMID 37819390)
- brusatol inhibits the reaction [zingerone inhibits the reaction [[the compound results in increased abundance of Cadmium] which results in increased expression of BAX mRNA]] (PMID 38595292)
- [the compound co-treated with lead acetate] results in increased expression of BAX protein (PMID 25031709)
- [the compound results in increased abundance of Cadmium] which affects the expression of BAX mRNA (PMID 39119833)
- [the compound results in increased abundance of Cadmium] which results in increased expression of BAX mRNA (PMID 38001299, 38595292)
- [the compound results in increased abundance of Cadmium] which results in increased expression of BAX protein (PMID 26935153, 33031904, 34558789)
- Curcumin inhibits the reaction [[the compound results in increased abundance of Cadmium] which results in increased expression of BAX protein] (PMID 38841432)
- dendropanoxide inhibits the reaction [[the compound results in increased abundance of Cadmium] which results in increased expression of BAX protein] (PMID 36718047)
- dorsomorphin inhibits the reaction [Resveratrol inhibits the reaction [the compound results in increased expression of BAX protein]] (PMID 31433112)
- Fra a 1 allergen, Fragaria ananassa inhibits the reaction [the compound results in increased expression of BAX mRNA] (PMID 28110594)
- gamma-glutamylcysteine inhibits the reaction [[the compound results in increased abundance of Cadmium] which results in increased expression of BAX protein] (PMID 34767868)
- Grape Seed Extract inhibits the reaction [[the compound results in increased abundance of Cadmium] which results in increased expression of BAX protein] (PMID 26935153)
- hesperetin inhibits the reaction [the compound results in increased expression of BAX protein] (PMID 27803291)
- isoquercitrin inhibits the reaction [[the compound results in increased abundance of Cadmium] which results in increased expression of BAX mRNA] (PMID 38001299)
- isoquercitrin inhibits the reaction [[the compound results in increased abundance of Cadmium] which results in increased expression of BAX protein] (PMID 38001299)
- MIR34A mRNA affects the reaction [[the compound results in increased abundance of Cadmium] which results in increased expression of BAX protein] (PMID 34558789)
- pifithrin inhibits the reaction [[the compound results in increased abundance of Cadmium] which results in increased expression of BAX protein] (PMID 33031904)
- protocatechuic acid inhibits the reaction [the compound results in increased expression of BAX mRNA] (PMID 32392679)
- Quercetin inhibits the reaction [the compound results in increased expression of BAX mRNA] (PMID 38071864)
- Quercetin inhibits the reaction [the compound results in increased expression of BAX protein] (PMID 27389774)
- resolvin D1 inhibits the reaction [the compound results in increased expression of BAX protein] (PMID 34405727)
- Resveratrol inhibits the reaction [the compound results in increased expression of BAX mRNA] (PMID 24492640)
- Resveratrol inhibits the reaction [the compound results in increased expression of BAX protein] (PMID 31433112)
- Rutin inhibits the reaction [the compound affects the localization of BAX protein] (PMID 30973085)
- Silymarin inhibits the reaction [[the compound results in increased abundance of Cadmium] which results in increased expression of BAX protein] (PMID 36718047)
- [sodium arsenite co-treated with the compound co-treated with lead acetate] results in increased expression of BAX protein (PMID 26396915)
- Trehalose analog inhibits the reaction [the compound results in increased expression of BAX protein] (PMID 31650140)
- zinc chloride affects the reaction [the compound results in increased expression of BAX protein] (PMID 28390674)
- zingerone inhibits the reaction [[the compound results in increased abundance of Cadmium] which results in increased expression of BAX mRNA] (PMID 38595292)
- [the compound results in increased abundance of Cadmium] which results in decreased expression of BAZ1B mRNA (PMID 39012411)
- [the compound results in increased abundance of Cadmium] which results in increased expression of BBC3 protein (PMID 33031904)
- pifithrin inhibits the reaction [[the compound results in increased abundance of Cadmium] which results in increased expression of BBC3 protein] (PMID 33031904)
- [the compound results in increased abundance of Cadmium] which results in decreased expression of BBIP1 mRNA (PMID 39012411)
- [the compound results in increased abundance of Cadmium] which results in increased expression of BBOX1 mRNA (PMID 39012411)
- [the compound results in increased abundance of Cadmium] which results in increased expression of BCAR3 mRNA (PMID 39012411)
- [the compound results in increased abundance of Cadmium] which results in increased expression of BCAS3 mRNA (PMID 39012411)
- Quercetin inhibits the reaction [the compound results in increased activity of BCHE protein] (PMID 25064450)
- 2-(4-morpholinyl)-8-phenyl-4H-1-benzopyran-4-one inhibits the reaction [Resveratrol inhibits the reaction [the compound results in decreased expression of BCL2 protein]] (PMID 31433112)
- 4-phenylbutyric acid inhibits the reaction [[the compound results in increased abundance of Cadmium] which results in decreased expression of BCL2 mRNA] (PMID 38001299)
- 4-phenylbutyric acid inhibits the reaction [[the compound results in increased abundance of Cadmium] which results in decreased expression of BCL2 protein] (PMID 38001299)
- 6-chloro-2,3,4,9-tetrahydro-1H-carbazole-1-carboxamide inhibits the reaction [Resveratrol inhibits the reaction [the compound results in decreased expression of BCL2 protein]] (PMID 31433112)
- agomelatine inhibits the reaction [[the compound results in increased abundance of Cadmium] which results in decreased expression of BCL2 protein] (PMID 37819390)
- brusatol inhibits the reaction [zingerone inhibits the reaction [[the compound results in increased abundance of Cadmium] which results in decreased expression of BCL2 mRNA]] (PMID 38595292)
- [the compound co-treated with lead acetate] results in decreased expression of BCL2 protein (PMID 25031709)
- [the compound results in increased abundance of Cadmium] which affects the expression of BCL2 mRNA (PMID 33652105, 39119833)
- [the compound results in increased abundance of Cadmium] which affects the expression of BCL2 protein (PMID 33652105)
- [the compound results in increased abundance of Cadmium] which results in decreased expression of BCL2 mRNA (PMID 38001299, 38595292)
- [the compound results in increased abundance of Cadmium] which results in decreased expression of BCL2 protein (PMID 33031904, 34558789, 34767868)
- Curcumin inhibits the reaction [[the compound results in increased abundance of Cadmium] which results in decreased expression of BCL2 protein] (PMID 38841432)
- dendropanoxide inhibits the reaction [[the compound results in increased abundance of Cadmium] which results in decreased expression of BCL2 protein] (PMID 36718047)
- Docosahexaenoic Acids inhibits the reaction [the compound results in decreased expression of BCL2 protein] (PMID 34405727)
- dorsomorphin inhibits the reaction [Resveratrol inhibits the reaction [the compound results in decreased expression of BCL2 protein]] (PMID 31433112)
- Fra a 1 allergen, Fragaria ananassa inhibits the reaction [the compound results in decreased expression of BCL2 mRNA] (PMID 28110594)
- gamma-glutamylcysteine inhibits the reaction [[the compound results in increased abundance of Cadmium] which results in decreased expression of BCL2 protein] (PMID 34767868)
- hesperetin inhibits the reaction [the compound results in decreased expression of BCL2 protein] (PMID 27803291)
- isoquercitrin inhibits the reaction [[the compound results in increased abundance of Cadmium] which results in decreased expression of BCL2 mRNA] (PMID 38001299)
- isoquercitrin inhibits the reaction [[the compound results in increased abundance of Cadmium] which results in decreased expression of BCL2 protein] (PMID 38001299)
- MIR34A mRNA affects the reaction [[the compound results in increased abundance of Cadmium] which results in decreased expression of BCL2 protein] (PMID 34558789)
- MIR370 mRNA promotes the reaction [the compound results in decreased expression of BCL2 mRNA] (PMID 34662668)
- MIR370 mRNA promotes the reaction [the compound results in decreased expression of BCL2 protein] (PMID 34662668)
- pifithrin inhibits the reaction [[the compound results in increased abundance of Cadmium] which results in decreased expression of BCL2 protein] (PMID 33031904)
- protocatechuic acid inhibits the reaction [the compound results in decreased expression of BCL2 mRNA] (PMID 32392679)
- protocatechuic acid inhibits the reaction [the compound results in decreased expression of BCL2 protein] (PMID 32392679)
- Qing Ye Dan inhibits the reaction [the compound results in decreased expression of BCL2 protein] (PMID 28992620)
- Quercetin inhibits the reaction [the compound results in decreased expression of BCL2 mRNA] (PMID 38071864)
- Quercetin inhibits the reaction [the compound results in decreased expression of BCL2 protein] (PMID 27389774)
- resolvin D1 inhibits the reaction [the compound results in decreased expression of BCL2 protein] (PMID 34405727)
- Resveratrol inhibits the reaction [the compound results in decreased expression of BCL2 mRNA] (PMID 24492640)
- Resveratrol inhibits the reaction [the compound results in decreased expression of BCL2 protein] (PMID 31433112)
- Rutin inhibits the reaction [the compound results in decreased expression of BCL2 protein] (PMID 30973085)
- Silymarin inhibits the reaction [[the compound results in increased abundance of Cadmium] which results in decreased expression of BCL2 protein] (PMID 36718047)
- [sodium arsenite co-treated with the compound co-treated with lead acetate] results in decreased expression of BCL2 protein (PMID 26396915)
- Trehalose analog inhibits the reaction [the compound results in decreased expression of BCL2 protein] (PMID 31650140)
- zingerone inhibits the reaction [[the compound results in increased abundance of Cadmium] which results in decreased expression of BCL2 mRNA] (PMID 38595292)
- [the compound results in increased abundance of Cadmium] which results in increased expression of BCL2A1 mRNA (PMID 39012411)
- [the compound results in increased abundance of Cadmium] which results in decreased expression of BDNF mRNA (PMID 39012411)
- protocatechuic acid inhibits the reaction [the compound results in decreased expression of BDNF protein] (PMID 32392679)
- Quercetin inhibits the reaction [the compound results in decreased expression of BDNF protein] (PMID 37460789)
- [sodium arsenite co-treated with lead acetate co-treated with the compound] results in decreased expression of BDNF protein (PMID 23680456)
- zinc chloride affects the reaction [the compound affects the expression of BDNF mRNA] (PMID 29548726)
- [the compound results in increased abundance of Cadmium] which results in increased expression of BECN1 protein (PMID 27872163, 30933759)
- [the compound results in increased abundance of Cadmium] which results in decreased expression of BEND5 mRNA (PMID 39012411)
- [the compound results in increased abundance of Cadmium] which results in increased expression of BEX1 mRNA (PMID 39012411)
- [the compound results in increased abundance of Cadmium] which results in increased expression of BEX4 mRNA (PMID 39012411)
- [the compound co-treated with Plant Extracts] results in increased expression of BGLAP protein (PMID 25656917)
- [the compound co-treated with Polyphenols] results in increased expression of BGLAP protein (PMID 25656917)
- Melatonin inhibits the reaction [the compound results in decreased expression of BGLAP mRNA] (PMID 31809235)
- Melatonin inhibits the reaction [the compound results in decreased secretion of BGLAP protein] (PMID 31809235)
- the compound inhibits the reaction [TNF protein results in increased cleavage of BID protein] (PMID 16263807)
- [the compound results in increased abundance of Cadmium] which results in increased expression of BLNK mRNA (PMID 39012411)
- Melatonin inhibits the reaction [the compound affects the expression of BMAL1] (PMID 23085516)
- [the compound results in increased abundance of Cadmium] which results in decreased expression of BMI1 mRNA (PMID 39012411)
- [the compound results in increased abundance of Cadmium] which results in increased expression of BMP2K mRNA (PMID 39012411)
- [the compound results in increased abundance of Cadmium] which results in decreased expression of BMT2 mRNA (PMID 39012411)
- [the compound results in increased abundance of Cadmium] which results in decreased expression of BRCA2 mRNA (PMID 39012411)
- [the compound results in increased abundance of Cadmium] which results in decreased expression of BRD3 mRNA (PMID 39012411)
- [the compound results in increased abundance of Cadmium] which results in increased expression of BTNL7 mRNA (PMID 39012411)
- [the compound results in increased abundance of Cadmium] which results in increased expression of BTNL8 mRNA (PMID 39012411)
- [the compound results in increased abundance of Cadmium] which results in increased expression of C1QL2 mRNA (PMID 39012411)
- [the compound results in increased abundance of Cadmium] which results in increased expression of C1QTNF4 mRNA (PMID 39012411)
- 11-fluoro-7-(14,14,15,15-pentafluoro-6-methyl-10-thia-6-azapentadecyl)estra-1,3-5(10)-triene-3,17-diol inhibits the reaction [the compound results in increased expression of C3 mRNA] (PMID 22127542)
- Fulvestrant inhibits the reaction [the compound results in increased expression of C3 mRNA] (PMID 12858169)
- [the compound results in increased abundance of Cadmium] which results in increased expression of C5AR1 mRNA (PMID 39012411)
- [the compound results in increased abundance of Cadmium] which results in decreased expression of CABIN1 mRNA (PMID 39012411)
- [the compound results in increased abundance of Cadmium] which results in decreased expression of CABLES1 mRNA (PMID 39012411)
- [the compound results in increased abundance of Cadmium] which results in increased expression of CACNA1D mRNA (PMID 39012411)
- [the compound results in increased abundance of Cadmium] which results in increased expression of CACNA1G mRNA (PMID 37244046)
- [the compound results in increased abundance of Cadmium] which results in increased expression of CACNA1G protein (PMID 37244046)
- Calcium Carbonate inhibits the reaction [[the compound results in increased abundance of Cadmium] which results in increased expression of CACNA1G mRNA] (PMID 37244046)
- Calcium Carbonate inhibits the reaction [[the compound results in increased abundance of Cadmium] which results in increased expression of CACNA1G protein] (PMID 37244046)
- Calcium Carbonate promotes the reaction [Cholecalciferol inhibits the reaction [[the compound results in increased abundance of Cadmium] which results in increased expression of CACNA1G mRNA]] (PMID 37244046)
- Calcium Carbonate promotes the reaction [Cholecalciferol inhibits the reaction [[the compound results in increased abundance of Cadmium] which results in increased expression of CACNA1G protein]] (PMID 37244046)
- Cholecalciferol inhibits the reaction [[the compound results in increased abundance of Cadmium] which results in increased expression of CACNA1G mRNA] (PMID 37244046)

Compound: Cadmium Chloride (MeSH D019256)
